MNXR194683: reaction in the MetaNetX namespace

Reaction: reduced [NADPH--hemoprotein reductase] (MNXM1090405) + dodecanoate (MNXM402) + O2 (MNXM735438) = oxidized [NADPH--hemoprotein reductase] (MNXM1090406) + 10-hydroxydodecanoate (MNXM1128777) + H2O (WATER)
Not balanced or not checked.

The same reaction in each source database:
- Rhea 66892: dodecanoate + reduced [NADPH--hemoprotein reductase] + O2 = 10-hydroxydodecanoate + oxidized [NADPH--hemoprotein reductase] + H2O + H(+)
